Pathway: heme A biosynthesis
Organism: Granulibacter bethesdensis (strain ATCC BAA-1260 / CGDNIH1)

Class: Porphyrin-containing compound metabolism

Sub-pathway: heme A from heme O
Step 1 of 1: Heme A synthase, gene ctaA (GbCGDNIH1_2184), UniProt Q0BQ20, EC 1.17.99.9
  Fe(II)-heme o + 2 A + H2O => Fe(II)-heme a + 2 AH2 [RHEA:63388]
  Cofactors: heme b
  Location: Cell membrane; Multi-pass membrane protein
  Function: Catalyzes the conversion of heme O to heme A by two successive hydroxylations of the methyl group at C8. The first hydroxylation forms heme I, the second hydroxylation results in an unstable dihydroxymethyl group, which spontaneously dehydrates, resulting in the formyl group of heme A.
  Evidence for the pathway: by sequence model
